DESI2 (Homo sapiens): relations recorded in Comparative Toxicogenomics Database
This database curates links between chemicals and genes. Its gene-to-gene pairs are inferred by rule, often only because both genes are linked to the same chemical, so the cited papers may not show a direct effect.

DESI2 has its expression controlled by NOG [PMID 27188386].
DESI2 is affected by Arsenic Trioxide [PMID 20458559, 22521957]; CH-223191 [PMID 28655636]; Salinomycin [PMID 19682730]; Selenium [PMID 19244175]; all-trans-retinoic acid [PMID 16054129, 21934132]; benzene [PMID 15929907]; benzo[a]pyrene diol epoxide I [PMID 20018196]; cadmium dichloride [PMID 18804290, 26472689]; cobalt dichloride [PMID 19376846]; copper(II) sulfate [PMID 19549813]; coumarin [PMID 35688186]; coumestrol [PMID 19167446]; cyclosporin A [PMID 20106945]; diethylstilbestrol [PMID 36621641]; dorsomorphin [PMID 27188386]; irinotecan [PMID 18927307]; ketoconazole [PMID 36621641]; menadione [PMID 20044591]; paracetamol [PMID 21420995, 29067470, 33387578]; silicon dioxide [PMID 22300531, 25351596]; sunitinib [PMID 31533062]; testosterone enanthate [PMID 17440010]; trichostatin A [PMID 26272509, 27188386]; urethane [PMID 28818685]; valproic acid [PMID 28001369, 29154799].
DESI2 is affected by vorinostat [PMID 27188386].